KISS1/KISS1R signaling pathway is involved in the negative regulation of bone resorption by osteoclasts (Human)
GO-CAM causal activity model. Organism: Homo sapiens.

Activities:
1. receptor ligand activity, enabled by KISS1 [PMID 11457843, PMID 18772143]
   input: KISS1R [PMID 11457843, PMID 18772143]
   occurs in: extracellular region [GO_REF:0000024]
   part of: phospholipase C-activating G protein-coupled receptor signaling pathway (part of negative regulation of osteoclast differentiation (part of negative regulation of bone resorption)) [PMID 11457843, PMID 18772143]
   directly positively regulates (+) step 2 (KISS1R G protein-coupled receptor activity) [PMID 11457843]

2. G protein-coupled receptor activity, enabled by KISS1R [PMID 11457843, PMID 18772143]
   input: SRC [PMID 38346942]
   occurs in: plasma membrane [PMID 18772143]
   part of: phospholipase C-activating G protein-coupled receptor signaling pathway (part of negative regulation of osteoclast differentiation (part of negative regulation of bone resorption)) [PMID 11457843, PMID 18772143]
   provides input for step 3 (DUSP18 protein tyrosine phosphatase activity) [PMID 38346942]

3. protein tyrosine phosphatase activity, enabled by DUSP18 [PMID 12408986]
   input: SRC [PMID 38346942]
   occurs in: cytoplasm [PMID 12408986]
   part of: negative regulation of osteoclast differentiation (part of negative regulation of bone resorption) [GO_REF:0000024]
   directly negatively regulates (-) step 4 (SRC protein kinase activity) [PMID 38346942]

4. protein kinase activity, enabled by SRC [PMID 25501895]
   occurs in: cytoplasm [PMID 16441665]
   part of: osteoclast differentiation (part of bone resorption) [GO_REF:0000024]

Gene products: DUSP18, KISS1, KISS1R, SRC